RHEA:28983: nitrite(in) = nitrite(out)

Left side:
- nitrite (inside): CHEBI:16301; formula NO2, charge -1; SMILES O=N[O-]
Right side:
- nitrite (outside): CHEBI:16301; formula NO2, charge -1; SMILES O=N[O-]
Reaction SMILES (left to right): O=N[O-]>>O=N[O-]
Status: approved, transport across a membrane, chemically balanced.
Cross-references: EcoCyc TRANS-RXN-137; MetaCyc TRANS-RXN-137

Literature: PMID:10082980
